glycogen degradation II

Organism: Homo sapiens
Source: HumanCyc (Pathway Commons 12) PWY-5941

Glycogen, a branched polymer of glucose, is a storage molecule whose accumulation is under rigorous control in many cells. Glycogen is highly branched. It is formed of small chains of 8 to 12 glucose molecules linked together by α (1->4) bonds (these short linear chains are also called maltodextrins) that are in turn linked to each other by α (1->6) bonds, known as branch linkages. Glycogen is degraded by two enzyme working in tandem - glycogen phosphorylase and alpha-glucosidase. Glycogen phosphorylase progressively releases alpha-D-glucose 1-phosphate from the linear α-(1,4)-glucosidic bonds, but is not able to break bonds that are close to α(1,6)-branch linkages. The highly-branched, short-chained product formed by exhaustive hydrolysis by glycogen phosphorylase has been named a limit dextrin, since it is the limit of what this enzyme is able to achieve on its own. Alpha-glucosidase subsequently cleaves the short branches, releasing β-D-glucose. Once all the branches are removed, the polymer becomes cpd0-1027, and cplx-7568 can resume its activity, resulting in complete breakdown to alpha-D-glucose 1-phosphate units. Finally, alpha-D-glucose 1-phosphate is converted to beta-D-glucose 6-phosphate, which is a substrate for glycolysis I.

Steps in order:

Step 1. a glycogen + phosphate → a limit dextrin + alpha-D-glucose 1-phosphate
Reaction: a glycogen + phosphate => a limit dextrin + alpha-D-glucose 1-phosphate
Location: cytosol
Enzyme or catalyst: Glycogen phosphorylase, liver form (PYGL) | Glycogen phosphorylase, muscle form (PYGM) | Glycogen phosphorylase, brain form (PYGB) | phosphorylase b (MONOMER-7741) (EC 2.4.1.1)
Leads to: step 2

Step 2. a limit dextrin → a limit dextrin with short branches
Reaction: a limit dextrin => a limit dextrin with short branches
Location: cytosol
EC 2.4.1.25
Leads to: step 3

Step 3. a limit dextrin with short branches + H2O → a debranched limit dextrin + beta-D-glucose
Reaction: H2O + a limit dextrin with short branches => beta-D-glucose + a debranched limit dextrin
Location: cytosol
Enzyme or catalyst: Amylo-alpha-1,6-glucosidase (AGL) (EC 3.2.1.33)
Muscle glycogen debranching enzyme (amylo-1,6-glucosidase, 4-alpha-glucanotransferase); has glycantransferase and glucosidase activities. Summary: Glycogen debranching enzyme is involved in glycogen degradation and has two independent catalytic activities: a 4-alpha-glucotransferase activity (EC 2.4.1.25) and a amylo-1,6-glucosidase activity (EC 3.4.1.33). Both activities occur at different sites on the single polypeptide chain. Mutations in this gene cause glycogen storage disease. A wide range of clinical and enzymatic variability occurs in glycogen debrancher deficiency, some of which may be due to tissue-specific alternative splicing. Six splice varients that differ in the 5' end have been identified in liver and muscle tissue. Variants 1, 5, and 6 are present in both liver and muscle, whereas variants 2, 3, and 4 occur in muscle. Variants 1 through 4 encode identical proteins (isoform 1) that include 27 N-terminal amino acids not found in splice variants 5 and 6. Variants 5 and 6 encode different amino-terminal ends of 10 and 11 amino acids in protein isoforms 2 and 3, respectively, with the remainder of the peptide identical to that of isoforms 1. (PMID 11125071)
Where:
  a debranched limit dextrin = limit dextrin
References, PMID: 1374391, 11924557, 9332391, 8954797, 1505983
Leads to: step 4

Step 4. a debranched limit dextrin + n phosphate → n alpha-D-glucose 1-phosphate
Reaction: a debranched limit dextrin + phosphate => alpha-D-glucose 1-phosphate
Location: cytosol
Enzyme or catalyst: phosphorylase b (MONOMER-7741) | Glycogen phosphorylase, brain form (PYGB) | Glycogen phosphorylase, muscle form (PYGM) | Glycogen phosphorylase, liver form (PYGL) (EC 2.4.1.1)
Leads to: step 5

Step 5. alpha-D-glucose 1-phosphate ↔ alpha-D-glucose 6-phosphate
Reaction: alpha-D-glucose 1-phosphate <=> alpha-D-glucose 6-phosphate
Location: cytosol
Enzyme or catalyst: PGM 1 (PGM1) [cytoplasm]; activated by Mg2+ | PGM-RP (PGM5) [plasma membrane] | PGM 2 (PGM2); activated by Mg2+ | phosphoglucomutase | phosphoglucomutase 1 (fragment) (HS10556-MONOMER) [cytoplasm] (EC 5.4.2.2)
References, PMID: 2533352

Members (10): AGL, HS10556-MONOMER, MONOMER-7741, PGM1, PGM2, PGM5, PYGB, PYGL, PYGM, phosphoglucomutase